Operon: cymR to trmU operon
Species: Bacillus subtilis 168
Database: SubtiWiki

Genes in order:
1. cymR (BSU_27520): transcription repressor
2. yrvO (BSU_27510): cysteine desulfurase
3. trmU (BSU_27500): tRNA (5-methylaminomethyl-2-thiouridylate) methyltransferase

Sigma factor: sigA
Negative regulation: stringent response
